iIS312_Epimastigote: *Nitrogen metabolism
Organism: Trypanosoma cruzi Dm28c
1 reaction and 1 gene.

1. Nitrate reductase (NADH), EC 1.7.1.2, 1.7.1.1
   H2O + NAD+ + Nitrite → H+ + NADH + Nitrate  (cytosol)
   Genes: TCDM_08466
   Rhea 17913, 17916; KEGG R00794; MetaNetX MNXR101964